1'-[1,2-diacyl-sn-glycero-3-phospho],3'-[1-acyl-sn-glycero-3-phospho]-glycerol + hexadecanoyl-CoA = 1'-[1,2-diacyl-sn-glycero-3-phospho],3'-[1-acyl,2-hexadecanoyl-sn-glycero-3-phospho]-glycerol + CoA
Rhea reaction RHEA:38631

Left side:
- 1'-[1,2-diacyl-sn-glycero-3-phospho],3'-[1-acyl-sn-glycero-3-phospho]-glycerol [2-monolysocardiolipin(2−)]: CHEBI:64743; formula C12H17O16P2R3, charge -2; SMILES [1*]C(=O)OC[C@H](COP(=O)([O-])OCC(O)COP(=O)([O-])OC[C@H](O)COC([3*])=O)OC([2*])=O
- hexadecanoyl-CoA [palmitoyl-CoA(4−)]: CHEBI:57379; formula C37H62N7O17P3S, charge -4; SMILES CCCCCCCCCCCCCCCC(=O)SCCNC(=O)CCNC(=O)[C@H](O)C(C)(C)COP(=O)([O-])OP(=O)([O-])OC[C@H]1O[C@@H](n2cnc3c(N)ncnc32)[C@H](O)[C@@H]1OP(=O)([O-])[O-]
Right side:
- 1'-[1,2-diacyl-sn-glycero-3-phospho],3'-[1-acyl,2-hexadecanoyl-sn-glycero-3-phospho]-glycerol [2'-palmitoylcardiolipin(2−)]: CHEBI:75994; formula C28H47O17P2R3, charge -2; SMILES *C(=O)OC[C@H](COP(=O)([O-])OCC(O)COP(=O)([O-])OC[C@@H](COC(*)=O)OC(=O)CCCCCCCCCCCCCCC)OC(*)=O
- CoA [coenzyme A(4−)]: CHEBI:57287; formula C21H32N7O16P3S, charge -4; SMILES CC(C)(COP(=O)([O-])OP(=O)([O-])OC[C@H]1O[C@@H](n2cnc3c(N)ncnc32)[C@H](O)[C@@H]1OP(=O)([O-])[O-])[C@@H](O)C(=O)NCCC(=O)NCCS
Reaction SMILES (left to right): [1*]C(=O)OC[C@H](COP(=O)([O-])OCC(O)COP(=O)([O-])OC[C@H](O)COC([3*])=O)OC([2*])=O.CCCCCCCCCCCCCCCC(=O)SCCNC(=O)CCNC(=O)[C@H](O)C(C)(C)COP(=O)([O-])OP(=O)([O-])OC[C@H]1O[C@@H](N2C=NC3=C2N=CN=C3N)[C@H](O)[C@@H]1OP(=O)([O-])[O-]>>*C(=O)OC[C@H](COP(=O)([O-])OCC(O)COP(=O)([O-])OC[C@@H](COC(*)=O)OC(=O)CCCCCCCCCCCCCCC)OC(*)=O.CC(C)(COP(=O)([O-])OP(=O)([O-])OC[C@H]1O[C@@H](N2C=NC3=C2N=CN=C3N)[C@H](O)[C@@H]1OP(=O)([O-])[O-])[C@@H](O)C(=O)NCCC(=O)NCCS
Status: approved, chemically balanced.
Specific form of: 1'-[1,2-diacyl-sn-glycero-3-phospho],3'-[1-acyl-sn-glycero-3-phospho]-glycerol + an acyl-CoA = a cardiolipin + CoA (RHEA:35839)
General form of 1 reaction(s):
- 1'-[1,2-di-(9Z,12Z-octadecadienoyl)-sn-glycero-3-phospho]-3'-[1-(9Z,12Z-octadecadienoyl)-sn-glycero-3-phospho]-glycerol + hexadecanoyl-CoA = 1'-[1,2-di-(9Z,12Z-octadecadienoyl)-sn-glycero-3-phospho]-3'-[1-(9Z,12Z-octadecadienoyl)-2-hexadecanoyl-sn-glycero-3-phospho]-glycerol + CoA (RHEA:43680)

Enzymes curated in Swiss-Prot (4 proteins, 4 organisms):
- Mus musculus (Mouse): Lclat1, Lysocardiolipin acyltransferase 1 (Q3UN02; physiological direction left-to-right; experimental; PMID:15152008)
- Danio rerio (Zebrafish) (Brachydanio rerio): lclat1, Lysocardiolipin acyltransferase 1 (Q6NYV8; physiological direction left-to-right; by similarity)
- Gallus gallus (Chicken): LCLAT1, Lysocardiolipin acyltransferase 1 (Q5F3X0; physiological direction left-to-right; by similarity)
- Homo sapiens (Human): LCLAT1, Lysocardiolipin acyltransferase 1 (Q6UWP7; physiological direction left-to-right; by similarity)

Literature: PMID:15152008
